Monooxygenase af470 (gene AF470, UniProt Q4WAZ2, HMDBP12155); also called Fumagillin biosynthesis antibiotic biosynthesis monooxygenase superfamily monooxygenase, Fma-ABM

Organism: Aspergillus fumigatus Af293
EC: 1.13.1.-
Specific function: Monooxygenase; part of the gene cluster that mediates the biosynthesis of fumagillin, a meroterpenoid that has numerous biological activities including irreversible inhibition of human type 2 methionine aminopeptidase (METAP2) (PubMed:23488861, PubMed:24568283). The pathway begins with the conversion of farnesyl pyrophosphate (FPP) to beta-trans-bergamotene by the membrane-bound beta-trans-bergamotene synthase af520 (PubMed:23488861). The initial oxidation of beta-trans-bergamotene by the multifunctional cytochrome P450 monooxygenase af510 involves C-H hydroxylation at the bridgehead C5 position to yield 5R-hydroxyl-beta-trans-bergamotene (PubMed:24568283). Subsequently, a four electron oxidation initiated at C-9 coupled to cleavage of the cyclobutane C5-C8 bond of the bicyclo[3.1.1] core yields the epoxyketone intermediate 5-keto-cordycol (PubMed:24568283). An additional epoxidation reaction also catalyzed by af510 then furnishes the characteristic bisepoxide ketone 5-keto-demethoxyfumagillol (PubMed:24568283). 5-keto-demethoxyfumagillol is then subjected to successive C-6 hydroxylation and O-methylation by the dioxygenase af480 and O-methyltransferase af390-400, respectively, to yield 5-keto-fumagillol, which is then stereoselectively reduced by the keto-reductase af490 to 5R-hydroxy-seco-sesquiterpene (PubMed:24568283). The next step is the polyketide transferase af380-catalyzed transfer of a dodecapentaenoyl group synthesized by the polyketide synthase af370 onto 5R-hydroxy-seco-sesquiterpene which leads to the production of prefumagillin (PubMed:24568283). Finally, oxidative cleavage by the monooxygenase af470 converts prefumagillin to fumagillin (PubMed:24568283).
Domains: DUF4188 (PF13826)

Pathways:
terpenoid biosynthesis

Associated metabolites:
fumagillin; Cyclobutane

Gene Ontology:
Biological process: terpenoid biosynthetic process; fumagillin biosynthetic process
Molecular function: monooxygenase activity

References:
PMID 12075057, PMID 24568283, PMID 16372009, PMID 14913169, PMID 9177176, PMID 18209961, PMID 23488861, PMID 24116213, PMID 24082142